RBL2 (SGD:S000005791)
GO-CAM causal activity model. Organism: Saccharomyces cerevisiae S288C.

Annotated activities:
- RBL2 has beta-tubulin binding [mutant phenotype: PMID 11739729]
- RBL2 acts in tubulin complex assembly [mutant phenotype: PMID 10978276]
- RBL2 has tubulin binding [direct assay: PMID 11739729]
Other statements:
- RBL2 (located in cytoplasm) [high throughput direct assay: PMID 14562095]